# CPAMD8
Organism: Homo sapiens
Protein name: C3 and PZP-like alpha-2-macroglobulin domain-containing protein 8

Receptors in cell-cell communication lists:
- SCTR (Secretin receptor): listed by CellTalkDB, Cellinker (via LIANA), LIANA consensus, LRdb, NicheNet v2, OmniPath ligrecextra, Ramilowski 2015, connectomeDB2020, iTALK; secreted ligand; literature supported; PMID 1335692